DTTP biosynthesis in Camelpox virus (strain M-96)

Class: Pyrimidine metabolism

Member: Thymidylate kinase, gene TMK (CMLV169), UniProt Q8V2K9, EC 2.7.4.9
  dTMP + ATP = dTDP + ADP [RHEA:13517]
